A lipid-related gene of Caenorhabditis elegans (LIPID MAPS Proteome Database).

GO function: hydrolase activity, acting on ester bonds (IEA)
GO process: lipid metabolic process (IEA)
Domains: Lipase, GDSL

Name of this entry: F13H8.11, Protein F13H8.11 (Caenorhabditis elegans).